GJD2: pathway-derived functional interactions
Reactome functional interaction network. Organism: Homo sapiens.

GJD2 is functionally linked, without direction, to [same complex] GJC1.